Purine nucleoside salvage in Aquifex aeolicus (strain VF5)

Class: Purine metabolism

Member: Probable 6-oxopurine nucleoside phosphorylase, gene aq_568, UniProt O66839, EC 2.4.2.1
  a purine D-ribonucleoside + phosphate = a purine nucleobase + alpha-D-ribose 1-phosphate [RHEA:19805]
  Function: Purine nucleoside phosphorylase which is highly specific for 6-oxopurine nucleosides. Cleaves guanosine or inosine to respective bases and sugar-1-phosphate molecules. Involved in purine salvage.
  Evidence for the pathway: by sequence model
